Caption: Mechanistic map of β-arrestin dependence of two intertwined functional cell responses, apoptosis, and immune response. Biochemical reactions were edited in the Cell Designer format (see included legend). The molecular species not included in the β-arrestinome are in white, membrane receptors are in yellow, β-arrestins 1 or 2, and both β-arrestins are colored as above. Both cell responses connect at the level of the NFKB pathway (data not shown).
Paper: A Comprehensive View of the β-Arrestinome. Pascale Crépieux, et al. Front Endocrinol (Lausanne). 2017;8:32. PMC5337525, F5
Pathway figure: Mechanistic map of Beta-arrestin dependence of two intertwined functional cell responses, apoptosis, and immune response
